MNXR113983: dTDP-beta-L-evernosamine,NADPH:oxygen oxidoreductase (N-hydroxylating)

Reaction: dTDP-beta-L-evernosamine + O2 + NADPH = dTDP-N-hydroxy-beta-L-evernosamine + NADP(+) + H2O
Mass and charge balanced.
Compounds:
- dTDP-beta-L-evernosamine (MNXM1100369; chebi:77144), C18H30N3O13P2, charge -1, SMILES CO[C@H]1[C@H](C)O[C@H](OP(=O)([O-])OP(=O)([O-])OC[C@H]2O[C@@H](N3C=C(C)C(=O)NC3=O)C[C@@H]2O)C[C@]1(C)[NH3+]
- O2 (MNXM735438; chebi:15379), O2, charge 0, SMILES O=O
- NADPH (MNXM738702; chebi:57783), C21H26N7O17P3, charge -4, SMILES NC(=O)C1=CN([C@@H]2O[C@H](COP(=O)([O-])OP(=O)([O-])OC[C@H]3O[C@@H](N4C=NC5=C4N=CN=C5N)[C@H](OP(=O)([O-])[O-])[C@@H]3O)[C@@H](O)[C@H]2O)C=CC1
- dTDP-N-hydroxy-beta-L-evernosamine (MNXM1100370; chebi:77143), C18H29N3O14P2, charge -2, SMILES CO[C@H]1[C@H](C)O[C@H](OP(=O)([O-])OP(=O)([O-])OC[C@H]2O[C@@H](N3C=C(C)C(=O)NC3=O)C[C@@H]2O)C[C@]1(C)NO
- NADP(+) (MNXM5; chebi:58349), C21H25N7O17P3, charge -3, SMILES NC(=O)C1=CC=C[N+]([C@@H]2O[C@H](COP(=O)([O-])OP(=O)([O-])OC[C@H]3O[C@@H](N4C=NC5=C4N=CN=C5N)[C@H](OP(=O)([O-])[O-])[C@@H]3O)[C@@H](O)[C@H]2O)=C1
- H2O (WATER; mnx:WATER), H2O, charge 0, SMILES [H]O[H]
EC numbers: 1.14.13.187 (L-evernosamine nitrososynthase)

The same reaction in each source database:
- KEGG R10662 (dTDP-beta-L-evernosamine,NADPH:oxygen oxidoreductase (N-hydroxylating)): dTDP-beta-L-evernosamine + NADPH + H+ + Oxygen <=> dTDP-N-hydroxy-beta-L-evernosamine + NADP+ + H2O
- MetaCyc RXN-15228: dTDP-beta-L-evernosamine + NADPH + dioxygen => dTDP-N-hydroxy-beta-L-evernosamine + NADP+ + H2O
- Rhea 40559: dTDP-beta-L-evernosamine + NADPH + O2 = dTDP-N-hydroxy-beta-L-evernosamine + NADP(+) + H2O
- ModelSEED rxn40406 (dTDP-beta-L-evernosamine,NADPH:oxygen oxidoreductase (N-hydroxylating)): NADPH + O2 + dTDP-beta-L-evernosamine = H2O + NADP + dTDP-N-hydroxy-beta-L-evernosamine
